CYBB: innate immunity interactions
Curated in InnateDB. Organism: Homo sapiens.

CREBBP interacts with CYBB (physical association; CYBB dna). electrophoretic mobility supershift assay, monocyte, histiocytic lymphoma cell, PMID 10570299
CYBB interacts with HOXA10 (physical association; CYBB dna). electrophoretic mobility supershift assay, monocyte, histiocytic lymphoma cell, PMID 10766757
CYBB interacts with PBX1 (physical association; CYBB dna). electrophoretic mobility supershift assay, monocyte, histiocytic lymphoma cell, PMID 10766757
CYBB physically interacts with STAT1 (physical interaction; CYBB dna). electrophoretic mobility supershift assay, monocyte, histiocytic lymphoma cell, PMID 11781315
Complex of 3 interactors (physical association). anti bait coimmunoprecipitation, monocyte, peripheral blood, PMID 22423966
Complex of 3 interactors (physical association). pull down, PMID 16099876
Complex of 4 interactors (physical association; CYBB dna). electrophoretic mobility shift assay, monocyte, histiocytic lymphoma cell, PMID 9593745
Complex of 5 interactors (physical association). anti bait coimmunoprecipitation, neutrophil, PMID 12913107
Complex of 9 interactors (physical association). anti tag coimmunoprecipitation, monocyte, peripheral blood, PMID 22423967
ELF1 interacts with CYBB (physical association; CYBB dna). affinity chromatography technology, myeloblast, promyelocytic leukemia cell line, PMID 15618156; chromatin immunoprecipitation assays, myeloblast, promyelocytic leukemia cell line, PMID 15618156
HOXA9 interacts with CYBB (physical association; CYBB dna). chromatin immunoprecipitation assays, monocyte, histiocytic lymphoma cell, PMID 15681849
IRF1 interacts with CYBB (transcriptional regulation; CYBB dna). electrophoretic mobility supershift assay, epithelial cell, cervical cancer cell line, PMID 8798551
IRF1 physically interacts with CYBB (physical interaction; CYBB dna). electrophoretic mobility supershift assay, monocyte, histiocytic lymphoma cell, PMID 11781315; electrophoretic mobility shift assay, monocyte, histiocytic lymphoma cell, PMID 9593745
IRF2 interacts with CYBB (transcriptional regulation; CYBB dna). electrophoretic mobility supershift assay, erythroleukemia cell line, PMID 8798551
IRF8 interacts with CYBB (physical association; CYBB dna). chromatin immunoprecipitation assays, monocyte, histiocytic lymphoma cell, PMID 15371411; chromatin immunoprecipitation assays, monocyte, histiocytic lymphoma cell, PMID 18089853; unspecified method, PMID 8798551; electrophoretic mobility supershift assay, monocyte, histiocytic lymphoma cell, PMID 15496449
IRF8 interacts with CYBB (physical association; IRF8 dna, CYBB dna). chromatin immunoprecipitation assays, monocyte, histiocytic lymphoma cell, PMID 15371411; chromatin immunoprecipitation assays, monocyte, histiocytic lymphoma cell, PMID 18089853; unspecified method, PMID 8798551; electrophoretic mobility supershift assay, monocyte, histiocytic lymphoma cell, PMID 15496449
IRF8 physically interacts with CYBB (physical interaction; CYBB dna). electrophoretic mobility shift assay, monocyte, histiocytic lymphoma cell, PMID 9593745
SPI1 interacts with CYBB (physical association; CYBB dna). affinity chromatography technology, myeloblast, promyelocytic leukemia cell line, PMID 15618156; chromatin immunoprecipitation assays, myeloblast, promyelocytic leukemia cell line, PMID 15618156; unspecified method, PMID 9600921
SPI1 interacts with CYBB (transcriptional regulation; CYBB dna). electrophoretic mobility supershift assay, neutrophil, peripheral blood, PMID 9600921
TLR2 interacts with CYBB (physical association). anti tag coimmunoprecipitation, kidney cell line, PMID 19265148